SynGO synapse annotation of Cbln2
GO-CAM causal activity model. Organism: Mus musculus.
Rationale: Figure 6A: Overexpression of Cbln2 increased both AMPA (Fig 6A) and NMDA currents (Fig 6B) in the hippocampus. Figure B and C: The increased AMPA and NMDA EPSC currents induced by overexpression of Cbln2 were abolished when GluD1 was knocked down indicating that Cbln2 is the endogenous ligand for GluD1 and mediates the transsynaptic effects of GluD1 at CA1 excitatory synapses. Figure 7: Overexpression of GluD1 increased AMPA and NMDA EPSC currents. However, this effect was negated in Cbln2 KO mice indicating the specificity of Clbn2 for GluD1. Figure 8: GluD1 actions require presynaptic neurexin 1β. Figure S6: To exclude off-target effects of the Cbln2 KO, overexpression of Cbln2 in overexpressed GluD1 rescued the Cbln2 KO phenotype.. Experimental description: Cbln2 KO mice were obtained from James I. Morgan's laboratory at St. Jude Children's Hospital, Memphis, TN, and were bred at the University of California, San Francisco. Hippocampal cultured slices are obtained from 6- to 8-d old mice and were further used for electrophysiology.
Gene products: Cbln2

Annotated activities:
1. activity of Cbln2 [PMID 29784783]
   part of: trans-synaptic signaling, modulating synaptic transmission (occurs in hippocampal formation) [PMID 29784783]